An enzyme

Reaction:
* Hydrolyses the peptide bond -P2-(S-farnesyl or geranylgeranyl)C-P1'-P2'-P3'-COOH where where P1' and P2' are amino acids with aliphatic sidechains and P3' is any C-terminal residue

Pathways:
* Terpenoid backbone biosynthesis (map00900)
* Biosynthesis of secondary metabolites (map01110)

This enzyme is intramembrane prenyl-peptidase Rce1.
EC 3.4.26.1
Class: Hydrolases > Acting on peptide bonds (peptidases) > Glutamic endopeptidases
Also called: CaaX prenyl protease 2; prenyl protein-specific endoprotease 2; PPSEP 2; alpha-factor-converting enzyme RCE1; ras converting enzyme; RACE; glutamic-type intramembrane endopeptidase Rce1; type II CAAX protease

Comment:
* The cleavage site motif is typically referred to as CaaX, where the letter a represents any amino acid, rather than alanine, and X represents the C-terminal amino acid of the target protein. The enzyme has been found in the yeast Saccharomyces cerevisiae and homologues exist in humans and several other species. Although the cleavage site is similar to that of the metallo-peptidase Ste24 endopeptidase (EC 3.4.24.84), there appear to be specificity differences in the proteins hydrolysed by these two enzymes, with amino-acid substitution studies indicating activity of the yeast enzyme towards substrates with a hydrophylic residue at (P1') that are not hydrolysed by EC 3.4.24.84 [4].

Orthologs:
* intramembrane prenyl-peptidase (RCE1, FACE2, K08658): human RCE1; budding yeast RCE1; Arabidopsis FACE2

History:
* EC 3.4.26.1 created 2023

References:
* Otto JC et al. Cloning and characterization of a mammalian prenyl protein-specific protease. J Biol Chem 274:8379-82 (1999) PMID:10085068
* Manolaridis I et al. Mechanism of farnesylated CAAX protein processing by the intramembrane protease Rce1. Nature 504:301-5 (2013) PMID:24291792
* Pei J et al. Expansion of type II CAAX proteases reveals evolutionary origin of gamma-secretase subunit APH-1. J Mol Biol 410:18-26 (2011) PMID:21570408
* Trueblood CE et al. The CaaX proteases, Afc1p and Rce1p, have overlapping but distinct substrate specificities. Mol Cell Biol 20:4381-92 (2000) PMID:10825201
* Plummer LJ et al. Mutational analysis of the ras converting enzyme reveals a requirement for glutamate and histidine residues. J Biol Chem 281:4596-605 (2006) PMID:16361710
